A lipid-related gene of Arabidopsis thaliana (LIPID MAPS Proteome Database).

Summary: Encodes a protein with phospholipase D activity. Involved in phospolipase metabolism. Mutants are affected in hydrogen peroxide mediated cell death.
Catalytic Activity: A phosphatidylcholine + H(2)O = choline + a phosphatidate.
Cofactor: Note=Calcium. ;
Function: Hydrolyzes glycerol-phospholipids at the terminal phosphodiesteric bond.
Similarity: Belongs to the phospholipase D family. C2-PLD subfamily.
Similarity: Contains 1 C2 domain.
GO function: calcium ion binding (IEA); N-acylphosphatidylethanolamine-specific phospholipase D activity (IEA); phospholipase D activity (IEA)
GO process: lipid catabolic process (IEA); phosphatidylcholine metabolic process (IEA)
GO component: membrane (IEA)
Domains: C2 domain; Phospholipase D family; Phospholipase D, plant; Phospholipase D/Transphosphatidylase

This is PLDDELTA, phospholipase D delta (Arabidopsis thaliana).